Organism: Homo sapiens

Receptors in cell-cell communication lists:
RYK (Inactive tyrosine-protein kinase RYK): listed by NicheNet v1; predicted

Ligand: FAT3
Protein name: Protocadherin Fat 3